MNXR96581: Phosphatidate cytidylyltransferase

Reaction: CTP (MNXM1103718) + Phosphatidate(2-) (MNXM162299) = diphosphate (MNXM11) + CDP-diacylglycerol(2-) (MNXM732258)
Not balanced or not checked.

The same reaction in each source database:
- BiGG CDS_cho (Phosphatidate cytidylyltransferase): Diphosphate + CDP-diacylglycerol(2-) = CTP C9H12N3O14P3 + H+ + Phosphatidate(2-)
- BiGG CDSm_cho (Phosphatidate cytidylyltransferase): Diphosphate + CDP-diacylglycerol(2-) = CTP C9H12N3O14P3 + H+ + Phosphatidate(2-)
